Initial engagements between cationic antimicrobial peptides and bacterial cells occur at the surface level
Behavioral Cooperation or Conflict of Human Intestinal Roundworms and Microbiomes: A Bio-Activity Perspective. Meisam Khazaei, et al. Cells. 2025 Apr;14(7). PMC11988915, F2

Initial engagements between cationic antimicrobial peptides and bacterial cells occur at the surface level. Cationic antimicrobial peptides are drawn to the anionic components present in the membranes of both Gram-negative and Gram-positive bacteria through a combination of electrostatic and hydrophobic forces. Figure 2 highlights that both daf-2, a gene similar to the human insulin/IGF-1 receptor, and age-1, which is comparable to the human phosphatidylinositol-3-OH kinase (PI3K), show features indicative of a longer lifespan. In the pathways illustrated in Figure 2, the binding of an insulin-like molecule triggers the activation of DAF-2, which then phosphorylates itself and engages its downstream effector AGE-1 to facilitate the conversion of PIP2 into PIP3, while DAF-18 works against this process. The activation of 3-phosphoinositide-dependent protein kinase 1 occurs as a result of PIP3. As a result, the key downstream target DAF-16 undergoes phosphorylation, leading to its inactivation, which prevents its translocation into the nucleus and disrupts the transcriptional regulation of numerous effectors associated with stress resistance, longevity, and fat metabolism. The daf-16 mutation significantly mitigates the impacts caused by the daf-2 and age-1 mutations. The infection of C. elegans by bacteria triggers the activation of the p38 MAPK pathway (PMK-1), which subsequently promotes the release of antimicrobial peptides and initiates an innate immune response. The antimicrobial defense in C. elegans is regulated by conserved MAPK signaling pathways. Bacterial infections in the intestine activate the p38/PMK-1 signaling pathway through the kinases NSY-1 and SEK-1. Dashed lines illustrate the cascades mentioned in earlier research, whereas solid lines reflect the findings from the current investigation. Upregulation; , downregulation. This figure was generated using BioRender software version 04

Candidate Homo sapiens genes, from OCR of the figure and alias matching: MPEG1, MAP2K4, SPP1, CXXC1, SGPP1, MSC
